MNXR175906: RXN-11081.c

Reaction: trans,octa-cis-decaprenylphospho-beta-D-erythro-pentofuranosid-2-ulose (MNXM1364643) + NAD(P)H (MNXM162231) = trans,octa-cis-decaprenylphospho-beta-D-arabinofuranose (MNXM1372587) + NAD(P) (MNXM137)
Not balanced or not checked.

The same reaction in each source database:
- ModelSEED rxn21384 (RXN-11081.c): H+ + DPX + NADH-P-OR-NOP = decaprenylphosphoryl-beta-D-arabinofuranose + NAD-P-OR-NOP
